Epas1 (endothelial PAS domain protein 1)
Mus musculus, PhosphoSitePlus regulatory sites

Protein type: DNA-binding; Transcription factor
UniProt: P97481

Modified sites with a known effect (2):
- S834 phosphorylation: ASRLLGPsFEPYLLP | process: transcription, inhibited | PMID 11983697
- T844 phosphorylation: PYLLPELtRYDCEVN | domain HIF-1a_CTAD | process: transcription, induced | PMID 11983697
